Organism: Homo sapiens

Regulation collected from pathway and interaction resources:
FOXP3 (Forkhead box protein P3) regulates transcription of [this gene product] [HTRIdb; PMID 20554955]

Intercellular roles and location: cell surface, ecm, extracellular, plasma membrane, secreted

Target: IGLV1-44
Identifier: P01699
Protein name: Immunoglobulin lambda variable 1-44